MNXR197669: reaction in the MetaNetX namespace

Reaction: Albireodelphin (MNXM1368867) + CoA (MNXM727276) = (E)-caffeoyl-CoA (MNXM1369521) + delphinidin 3,3',5-tri-O-beta-D-glucoside (MNXM1370313) + H(+) (MNXM1)
Mass and charge balanced.
Compounds:
- Albireodelphin (MNXM1368867; chebi:80469), C42H47O25, charge 1, SMILES O=C(/C=C/C1=CC(O)=C(O)C=C1)OC[C@H]1O[C@@H](OC2=C3C=C(O[C@@H]4O[C@H](CO)[C@@H](O)[C@H](O)[C@H]4O)C(C4=CC(O)=C(O)C(O[C@@H]5O[C@H](CO)[C@@H](O)[C@H](O)[C@H]5O)=C4)=[O+]C3=CC(O)=C2)[C@H](O)[C@@H](O)[C@@H]1O
- CoA (MNXM727276; chebi:57287), C21H32N7O16P3S, charge -4, SMILES CC(C)(COP(=O)([O-])OP(=O)([O-])OC[C@H]1O[C@@H](N2C=NC3=C2N=CN=C3N)[C@H](O)[C@@H]1OP(=O)([O-])[O-])[C@@H](O)C(=O)NCCC(=O)NCCS
- (E)-caffeoyl-CoA (MNXM1369521; chebi:87136), C30H38N7O19P3S, charge -4, SMILES CC(C)(COP(=O)([O-])OP(=O)([O-])OC[C@H]1O[C@@H](N2C=NC3=C2N=CN=C3N)[C@H](O)[C@@H]1OP(=O)([O-])[O-])[C@@H](O)C(=O)NCCC(=O)NCCSC(=O)/C=C/C1=CC=C(O)C(O)=C1
- delphinidin 3,3',5-tri-O-beta-D-glucoside (MNXM1370313; chebi:77844), C33H40O22, charge 0, SMILES [O-]C1=CC(O[C@@H]2O[C@H](CO)[C@@H](O)[C@H](O)[C@H]2O)=C2C=C(O[C@@H]3O[C@H](CO)[C@@H](O)[C@H](O)[C@H]3O)C(C3=CC(O)=C(O)C(O[C@@H]4O[C@H](CO)[C@@H](O)[C@H](O)[C@H]4O)=C3)=[O+]C2=C1
- H(+) (MNXM1; mnx:PROTON), H, charge 1, SMILES [H+]
EC numbers: 2.3.1

The same reaction in each source database:
- MetaCyc RXN-8232: delphinidin 3,3',5-tri-O-beta-D-glucoside + (E)-caffeoyl-CoA => delphinidin 3-O-glucosyl-5-O-(caffeoylglucoside-3'-O-glucoside) + coenzyme A
